MUT (Methylmalonyl-CoA mutase, mitochondrial, P22033), Homo sapiens
============================================================

Lipid metabolism enzyme curated in SwissLipids (SLP:000001254). Curated reactions: 1.

- (R)-methylmalonyl-CoA => succinyl-CoA [RHEA:22889]